EC 1.8.4.10: adenylyl-sulfate reductase (thioredoxin) (BRENDA)
Synonyms: 5'-adenylylsulfate reductase, adenosine-5'-phosphosulfate reductase, adenylylsulfate reductase, APR, APR-B, APS reductase, PaAPR, PpAPR-B, thioredoxin dependent 5'-adenylylsulfate reductase, thioredoxin-dependent APS reductase
BRENDA pathways: sulfate reduction
KEGG pathways: Microbial metabolism in diverse environments; Sulfur metabolism
MetaCyc pathways: assimilatory sulfate reduction II; assimilatory sulfate reduction III

Protein in Physcomitrium patens: studied in [Kopriva 2007, Wiedemann 2007]; papr (Q8L5D0) [Stevenson 2013]
Reaction and mechanism in Physcomitrium patens: AMP + sulfite + thioredoxin disulfide = 5'-adenylyl sulfate + thioredoxin (the reaction catalyzed by APR can be divided into three steps. In the first step, APS binds to the protein, and a reductive transfer results in sulfite bound to the active-site cysteine in a stable reaction intermediate. In the second step, free sulfite is released by the action of free thioredoxin. In the third step, the thioredoxin is regenerated by reduction with thioredoxin reductase) [Kopriva 2007]
Natural substrates and products in Physcomitrium patens: adenylyl sulfate + thioredoxin -> AMP + sulfite + thioredoxin disulfide (sulfate assimilation pathway in Physcomitrella patens, overview) [Kopriva 2007]; the moss Physcomitrella patens is unique among these organisms in possessing orthologs of both APR and PAPR, EC 1.8.4.8, genes [Kopriva 2007]; adenylyl sulfate + thioredoxin -> AMP + sulfite + thioredoxin disulfide (in Physcomitrella patens, APS reduction is not the major control step of sulfate assimilation) [Wiedemann 2007]
Substrates and products in Physcomitrium patens: adenylyl sulfate + thioredoxin -> AMP + sulfite + thioredoxin disulfide (dependent on thioredoxin, APS is the preferred substrate, substrate binding structure, modelling, overview) [Kopriva 2007]; adenylyl sulfate + thioredoxin -> AMP + sulfite + thioredoxin disulfide [Wiedemann 2007]; 3'-phosphoadenosine-5'-phosphosulfate + thioredoxin -> ? + thioredoxin disulfide (substrate of phosphoadenylyl-sulfate reductase, EC 1.8.4.8) [Stevenson 2013]; 5'-adenylyl sulfate + thioredoxin -> AMP + sulfite + thioredoxin disulfide [Stevenson 2013]
Cofactors in Physcomitrium patens: PpAPR-B does not contain the FeS cluster, which is believed to determine the substrate specificity of other APR enzymes from seed plants. The lack of the FeS cluster in PpAPR-B catalysis is connected with a lower turnover rate but higher stability of the protein. No activity with glutathione or DTT [Kopriva 2007]; thioredoxin [Kopriva 2007, Wiedemann 2007]; PpAPR-B does not contain the FeS cluster, which is believed to determine the substrate specificity of other APR enzymes from seed plants [Wiedemann 2007]; [4Fe-4S]-center [Stevenson 2013]
Metals and ions in Physcomitrium patens: (NH4)2SO4 (activates) [Kopriva 2007]; KNO3 (activates) [Kopriva 2007]; Mg2+ (activates) [Kopriva 2007]; PpAPR-B does not contain the FeS cluster, which is believed to determine the substrate specificity of other APR enzymes from seed plants. The lack of the FeS cluster in PpAPR-B catalysis is connected with a lower turnover rate but higher stability of the protein [Kopriva 2007]; sulfate (activates) [Kopriva 2007]; Mg2+ [Wiedemann 2007]
KM in Physcomitrium patens: 0.0058 mM for 5'-adenylyl sulfate (mutant D122G, pH not specified in the publication, temperature not specified in the publication) [Stevenson 2013]; 0.0069 mM for 5'-adenylyl sulfate (wild-type, pH not specified in the publication, temperature not specified in the publication) [Stevenson 2013]; 0.04 mM for 3'-phosphoadenosine-5'-phosphosulfate (mutant D122G, pH not specified in the publication, temperature not specified in the publication) [Stevenson 2013]; 0.049 mM for 3'-phosphoadenosine-5'-phosphosulfate (wild-type, pH not specified in the publication, temperature not specified in the publication) [Stevenson 2013]
kcat in Physcomitrium patens: 0.0001 s-1 for 3'-phosphoadenosine-5'-phosphosulfate (mutant D122G, pH not specified in the publication, temperature not specified in the publication) [Stevenson 2013]; 0.0002 s-1 for 3'-phosphoadenosine-5'-phosphosulfate (wild-type, pH not specified in the publication, temperature not specified in the publication) [Stevenson 2013]; 0.015 s-1 for 5'-adenylyl sulfate (mutant D122G, pH not specified in the publication, temperature not specified in the publication) [Stevenson 2013]; 0.333 s-1 for 5'-adenylyl sulfate (wild-type, pH not specified in the publication, temperature not specified in the publication) [Stevenson 2013]
kcat/KM in Physcomitrium patens: 0.0034 mM-1 s-1 for 3'-phosphoadenosine-5'-phosphosulfate (mutant D122G, pH not specified in the publication, temperature not specified in the publication) [Stevenson 2013]; 0.0037 mM-1 s-1 for 3'-phosphoadenosine-5'-phosphosulfate (wild-type, pH not specified in the publication, temperature not specified in the publication) [Stevenson 2013]; 2.6 mM-1 s-1 for 5'-adenylyl sulfate (mutant D122G, pH not specified in the publication, temperature not specified in the publication) [Stevenson 2013]; 48.3 mM-1 s-1 for 5'-adenylyl sulfate (wild-type, pH not specified in the publication, temperature not specified in the publication) [Stevenson 2013]
Variants in Physcomitrium patens: construction of APR-B knockout plants, the mutant plants are able to grow on sulfate as a sole sulfur source, and the content of low molecular weight thiols is not different from wild-type plants. However, when treated with low concentrations of cadmium, the APR-B knockout plants are more sensitive than wild-type plants, phenotype, overview [Wiedemann 2007]; D122G (mutant does not display improved activity with 3'-phosphoadenosine-5'-phosphosulfate and shows significantly reduced activity with 5'-adenylylsulfate as the substrate) [Stevenson 2013]
Subunits in Physcomitrium patens: dimer (crystallization data) [Stevenson 2013]
Molecular weight in Physcomitrium patens: 64000 Da (gel filtration) [Stevenson 2013]; 71000 Da (dynamic light scattering) [Stevenson 2013]
pH optimum in Physcomitrium patens: PpAPR-B activity in terms of APS reduction increases gradually and less markedly with increasing pH compared to PpAPR, EC 1.8.4.9 [Kopriva 2007]; 8 [Kopriva 2007]; 9 (assay at) [Wiedemann 2007]
Temperature optimum in Physcomitrium patens: 37 °C [Kopriva 2007]; 37 °C (assay at) [Wiedemann 2007]
Storage in Physcomitrium patens: -20°C, 1 day, PpAPR-B retains 30% of its activity [Kopriva 2007]; 4°C, PpAPR-B, completely stable for 5 days [Kopriva 2007]
Crystal structure in Physcomitrium patens: crystal structure is consistent with a preference for adenosine 5'-phosphosulfate. The [Fe4-S4] cluster enhances the enzyme's activity [Stevenson 2013]
Cloning in Physcomitrium patens: APR-B, DNA and amino acid sequence determination and analysis, semiquantitative expression analysis, overexpression of His-tagged APR-B isozyme in Escherichia coli [Wiedemann 2007]
Names used in Physcomitrium patens: APR [Kopriva 2007]; PpAPR-B [Kopriva 2007]; APR-B [Wiedemann 2007]; APS reductase [Wiedemann 2007]

Protein in Pseudomonas aeruginosa: cysH (O05927) [Bick 2000]; studied in [Kim 2007, Kim 2005, Martin 2005, Chung 2009]
Natural substrates and products in Pseudomonas aeruginosa: 5'-adenylyl sulfate + thioredoxin -> AMP + sulfite + thioredoxin disulfide (no activity with 3'-phosphoadenosine-5'-phosphosulfate, i.e. PAPS) [Bick 2000]; 5'-adenylyl sulfate + thioredoxin -> AMP + sulfite + thioredoxin disulfide (involved in assimilatory sulfate reduction) [Bick 2000]
Substrates and products in Pseudomonas aeruginosa: 5'-adenylyl sulfate + thioredoxin -> AMP + sulfite + thioredoxin disulfide [Kim 2007]; adenylyl sulfate + thioredoxin -> AMP + sulfite + thioredoxin disulfide [Chung 2009]
Cofactors in Pseudomonas aeruginosa: thioredoxin (5fold lower activity with dithiothreithol, 70fold lower activity with E. coli Grx1 or dithionite, 580fold lower activity with lipoic acid, no activity with ferredoxin) [Bick 2000]; thioredoxin [Chung 2009]
Metals and ions in Pseudomonas aeruginosa: Fe-S cluster ([4Fe-4S] cluster) [Kim 2007]
Activators (+) in Pseudomonas aeruginosa: not activated by sodium sulfate [Bick 2000]
Inhibitors (-) in Pseudomonas aeruginosa: 5'-AMP (competitive vs. adenosine-5'-phosphosulfate) [Bick 2000]; adenosine-5'-phosphosulfate [Bick 2000]
Ki in Pseudomonas aeruginosa: 1 mM for adenosine-5'-phosphosulfate [Bick 2000]
KM in Pseudomonas aeruginosa: 0.00175 mM for adenosine-5'-phosphosulfate [Bick 2000]; 0.0196 mM for thioredoxin [Bick 2000]; 0.0114 mM for 5'-adenylyl sulfate [Kim 2007]; 0.054 mM for thioredoxin [Kim 2007]; 0.01 mM for thioredoxin (wild type enzyme, at 20°C in 10 mM phosphate buffer (pH 7.5) containing 100 mM Na2SO4) [Chung 2009]
Variants in Pseudomonas aeruginosa: a heterologous system is constructed in which the C domain of EiAPR (EC 1.8.4.9) is fused to the carboxyl terminus of the APS reductase from Pseudomonas aeruginosa (EC 1.8.4.10), an enzyme that normally uses thioredoxin as an electron donor and is incapable of using glutathione for this function. The hybrid enzyme, which retains the [4Fe-4S] cluster from PaAPR, can use both thioredoxin and glutathione as an electron donor for APS reduction. The ability to use glutathione is enhanced by the addition of Na2SO4 to the reaction buffer, a property that the hybrid enzyme shares with EiAPR [Kim 2007]; C139S (no activity) [Kim 2005]; C140S (mutant enzyme shows 3% of wild-type activity) [Kim 2005]; C228S (no activity) [Kim 2005]; C231S (no activity) [Kim 2005]; C256S (no activity) [Kim 2005]
pH optimum in Pseudomonas aeruginosa: 8.5 [Bick 2000]
pH stability in Pseudomonas aeruginosa: 5.7 (the enzyme is unstable at 30°C in 20 mM phosphate buffer (pH 5.7)) [Chung 2009]
Stability in Pseudomonas aeruginosa: the enzyme is unstable at 30°C in 20 mM phosphate buffer (pH 5.7) [Chung 2009]
Cloning in Pseudomonas aeruginosa: expression in transgenic Zea mays [Martin 2005]
Names used in Pseudomonas aeruginosa: PaAPR [Kim 2007, Kim 2005]; 5'-adenylylsulfate reductase [Martin 2005, Chung 2009]; thioredoxin-dependent APS reductase [Martin 2005]; APR [Chung 2009]

Protein in Mycobacterium tuberculosis: cysH (P71752) [Williams 2002]; recombinantly expressed in Escherichia coli [Gao 2007]; studied in [Hong 2009, Paritala 2013, Paritala 2015]
Natural substrates and products in Mycobacterium tuberculosis: 5'-adenylyl sulfate + thioredoxin -> AMP + sulfite + thioredoxin disulfide (involved in assimilatory sulfate reduction) [Williams 2002]
Substrates and products in Mycobacterium tuberculosis: 5'-adenylyl sulfate + thioredoxin -> AMP + sulfite + thioredoxin disulfide [Williams 2002, Paritala 2013]; adenosine 5'-phosphosulfate + thioredoxin -> AMP + sulfite + thioredoxin disulfide (noncovalent complexes of the holoprotein with several ligands, including adenosine 5'-phosphosulfate, thioredoxin, and AMP, are investigated. AMP binds with a higher affinity to the enzyme intermediate than to the free enzyme) [Gao 2007]; 5'-adenylyl sulfate + thioredoxin => AMP + sulfite + thioredoxin disulfide [Hong 2009]; importance of specific substituent groups for substrate binding [Hong 2009]
Cofactors in Mycobacterium tuberculosis: iron-sulfur centre (iron-sulfur protein) [Hong 2009]; thioredoxin [Hong 2009, Paritala 2013]; [4Fe-4S]-center [Paritala 2015]
Metals and ions in Mycobacterium tuberculosis: Iron (4Fe-4S containing protein. Oxidation state of +2 for the 4Fe-4S cluster, with no disulfide bond in the holoenzyme) [Gao 2007]
Inhibitors (-) in Mycobacterium tuberculosis: development of a roadmap for rational design of small molecules as potential inhibitors of APS reductase [Hong 2009]; 2-[(2R,3S,4R,5R)-3,4-dihydroxy-5-[6-[(2-sulfanylethyl)amino]-9H-purin-9-yl]oxolan-2-yl]ethyl phosphate (best inhibitor analyzed. The S atom is capable of establishing favorable interactions with the Fe-S cluster) [Paritala 2015]; analysis of inhibitors and molecular docking shows a clearly defined spacing requirement between the Fe-S targeting group and adenosine scaffold. Smaller Fe-S targeting groups are better tolerated. The S atom of the most potent inhibitor may establish a favorable interaction with an S atom in the cluster [Paritala 2015]
KM in Mycobacterium tuberculosis: 0.0109 mM for 5'-adenylyl sulfate (levulinate/rhodol-based assay, pH 7.5, 22°C) [Paritala 2013]; 0.015 mM for 5'-adenylyl sulfate (levulinate/-hydroxy-4-methyl-2H-chromen-2-one-based assay, pH 7.5, 22°C) [Paritala 2013]; 0.0243 mM for 5'-adenylyl sulfate (radioactive assay, pH 7.5, 22°C) [Paritala 2013]
kcat in Mycobacterium tuberculosis: 0.058 s-1 for 5'-adenylyl sulfate (levulinate/rhodol-based assay, pH 7.5, 22°C) [Paritala 2013]; 0.08 s-1 for 5'-adenylyl sulfate (levulinate/-hydroxy-4-methyl-2H-chromen-2-one-based assay, pH 7.5, 22°C) [Paritala 2013]; 0.13 s-1 for 5'-adenylyl sulfate (radioactive assay, pH 7.5, 22°C) [Paritala 2013]
kcat/KM in Mycobacterium tuberculosis: 0.53 mM-1 s-1 for 5'-adenylyl sulfate (levulinate/-hydroxy-4-methyl-2H-chromen-2-one-based assay, pH 7.5, 22°C) [Paritala 2013]; 0.53 mM-1 s-1 for 5'-adenylyl sulfate (levulinate/rhodol-based assay, pH 7.5, 22°C) [Paritala 2013]; 0.55 mM-1 s-1 for 5'-adenylyl sulfate (radioactive assay, pH 7.5, 22°C) [Paritala 2013]
Crystal structure in Mycobacterium tuberculosis: virtual ligand docking simulations with inhibitors. For 2-[(2R,3S,4R,5R)-3,4-dihydroxy-5-[6-[(2-sulfanylethyl)amino]-9H-purin-9-yl]oxolan-2-yl]ethyl phosphate, the AMP scaffold binds within the substrate-binding pocket and establishes interactions with key active site residues [Paritala 2015]
Cloning in Mycobacterium tuberculosis: expression in Escherichia coli [Williams 2002]
Purification in Mycobacterium tuberculosis: FFQ column chromatography [Hong 2009]
Application in Mycobacterium tuberculosis: analysis (development of a continuous spectrophotometric method for measuring APR activity by using sulfite-selective colorimetric or off-on fluorescent levulinate-based probes. The APR activity can be followed by monitoring the increase in absorbance or fluorescence of the resulting phenolate product) [Paritala 2013]
Names used in Mycobacterium tuberculosis: APS reductase [Gao 2007, Hong 2009, Paritala 2013]; adenosine-5'-phosphosulfate reductase [Hong 2009]

Protein in Catharanthus roseus: par2neu (Q39619) [Prior 1999]
Substrates and products in Catharanthus roseus: 5'-adenylyl sulfate + glutathione -> AMP + sulfite + glutathione disulfide (enzyme contains a C-terminal thioredoxin-like PDI domain, physiological electron acceptor unknown) [Prior 1999]; 5'-adenylyl sulfate + reduced dithiothreitol -> AMP + sulfite + oxidized dithiothreitol (enzyme contains a C-terminal thioredoxin-like PDI domain, physiological electron acceptor unknown) [Prior 1999]
KM in Catharanthus roseus: 0.0025 mM for adenosine-5'-phosphosulfate (recombinant enzyme lacking transit peptide, artificial reductand glutathione) [Prior 1999]; 0.0038 mM for adenosine-5'-phosphosulfate (recombinant enzyme lacking transit peptide, artificial reductand dithiothreitol) [Prior 1999]; 0.4 mM for reduced dithiothreitol (recombinant enzyme lacking transit peptide) [Prior 1999]; 3 mM for glutathione (recombinant enzyme lacking transit peptide) [Prior 1999]
kcat in Catharanthus roseus: 2.1 s-1 for adenosine-5'-phosphosulfate (recombinant enzyme lacking transit peptide, artificial reductant glutathione) [Prior 1999]; 3.4 s-1 for adenosine-5'-phosphosulfate (recombinant enzyme lacking transit peptide, artificial reductant dithiothreitol) [Prior 1999]
Source tissue in Catharanthus roseus: cell suspension culture [Prior 1999]
Subunits in Catharanthus roseus: x * 51394, preprotein, deduced from nucleotide sequence [Prior 1999]
Molecular weight in Catharanthus roseus: 51394 Da (x * 51394, preprotein, deduced from nucleotide sequence) [Prior 1999]
Cloning in Catharanthus roseus: expression of wild-type and mutant enzymes lacking transit sequence or transit sequence and C-terminal domain in Escherichia coli [Prior 1999]
Purification in Catharanthus roseus: recombinant His-tagged enzyme, metal affinity resin [Prior 1999]

Protein in Sinorhizobium meliloti: cysH (P56891) (also known as Sinorhizobium meliloti) [Abola 1999]
Natural substrates and products in Sinorhizobium meliloti: 5'-adenylyl sulfate + thioredoxin -> AMP + sulfite + thioredoxin disulfide (no activity with 3'-phosphoadenosine-5'-phosphosulfate, i.e. PAPS) [Abola 1999]; 5'-adenylyl sulfate + thioredoxin -> AMP + sulfite + thioredoxin disulfide (involved in assimilatory sulfate reduction) [Abola 1999]
Cofactors in Sinorhizobium meliloti: thioredoxin (activity drops approx. 5fold in the absence of thioredoxin, glutathione can not replace thioredoxin) [Abola 1999]
Inhibitors (-) in Sinorhizobium meliloti: 5'-AMP [Abola 1999]; not inhibited by 3'-AMP [Abola 1999]
KM in Sinorhizobium meliloti: 0.003-0.004 mM for adenosine-5'-phosphosulfate [Abola 1999]
Cloning in Sinorhizobium meliloti: epression of His-tagged enzyme in Escherichia coli [Abola 1999]
Purification in Sinorhizobium meliloti: recombinant His-tagged enzyme, Ni-nitrilotriacetic acid column [Abola 1999]

Protein in Desulfovibrio aminophilus: DSM 12254 [Lopez-Cortes 2005]
Cofactors in Desulfovibrio aminophilus: FAD [Lopez-Cortes 2005]
Metals and ions in Desulfovibrio aminophilus: Fe-S center (in the native state, two clusters of the enzyme are in the [4Fe-4S]2+ oxidized state) [Lopez-Cortes 2005]
Subunits in Desulfovibrio aminophilus: dimer (1 * 75000 + 1 * 18000, denaturing SDS-PAGE) [Lopez-Cortes 2005]
Molecular weight in Desulfovibrio aminophilus: 18000 Da (1 * 75000 + 1 * 18000, denaturing SDS-PAGE) [Lopez-Cortes 2005]; 75000 Da (1 * 75000 + 1 * 18000, denaturing SDS-PAGE) [Lopez-Cortes 2005]
Names used in Desulfovibrio aminophilus: adenylylsulfate reductase [Lopez-Cortes 2005]; APS reductase [Lopez-Cortes 2005]

Protein in Pseudomonas putida: studied in [Bick 2000]
Natural substrates and products in Pseudomonas putida: 5'-adenylyl sulfate + thioredoxin -> AMP + sulfite + thioredoxin disulfide (involved in assimilatory sulfate reduction) [Bick 2000]
Substrates and products in Pseudomonas putida: 5'-adenylyl sulfate + thioredoxin -> AMP + sulfite + thioredoxin disulfide [Bick 2000]
Cofactors in Pseudomonas putida: thioredoxin [Bick 2000]
Cloning in Pseudomonas putida: expression in Escherichia coli [Bick 2000]

Protein in Burkholderia cepacia: cysH (Q9RFS6) [Bick 2000]
Natural substrates and products in Burkholderia cepacia: 5'-adenylyl sulfate + thioredoxin -> AMP + sulfite + thioredoxin disulfide (involved in assimilatory sulfate reduction) [Bick 2000]
Substrates and products in Burkholderia cepacia: 5'-adenylyl sulfate + thioredoxin -> AMP + sulfite + thioredoxin disulfide [Bick 2000]
Cofactors in Burkholderia cepacia: thioredoxin [Bick 2000]

Protein in Mycobacterium sp. / Ralstonia pickettii / Rhizobium tropici: studied in [Bick 2000]
Natural substrates and products in Mycobacterium sp. / Ralstonia pickettii / Rhizobium tropici: 5'-adenylyl sulfate + thioredoxin -> AMP + sulfite + thioredoxin disulfide (involved in assimilatory sulfate reduction) [Bick 2000]
Substrates and products in Mycobacterium sp. / Ralstonia pickettii / Rhizobium tropici: 5'-adenylyl sulfate + thioredoxin -> AMP + sulfite + thioredoxin disulfide [Bick 2000]
Cofactors in Mycobacterium sp. / Ralstonia pickettii / Rhizobium tropici: thioredoxin [Bick 2000]

Protein in Agrobacterium tumefaciens / Rhizobium leguminosarum / Rhizobium sp.: studied in [Abola 1999]
Natural substrates and products in Agrobacterium tumefaciens / Rhizobium leguminosarum / Rhizobium sp.: 5'-adenylyl sulfate + thioredoxin -> AMP + sulfite + thioredoxin disulfide (no activity with 3'-phosphoadenosine-5'-phosphosulfate, i.e. PAPS) [Abola 1999]; 5'-adenylyl sulfate + thioredoxin -> AMP + sulfite + thioredoxin disulfide (involved in assimilatory sulfate reduction) [Abola 1999]
Cofactors in Agrobacterium tumefaciens / Rhizobium leguminosarum / Rhizobium sp.: thioredoxin [Abola 1999]

Protein in Sinorhizobium fredii: also known as Sinorhizobium fredii [Abola 1999]
Natural substrates and products in Sinorhizobium fredii: 5'-adenylyl sulfate + thioredoxin -> AMP + sulfite + thioredoxin disulfide (no activity with 3'-phosphoadenosine-5'-phosphosulfate, i.e. PAPS) [Abola 1999]; 5'-adenylyl sulfate + thioredoxin -> AMP + sulfite + thioredoxin disulfide (involved in assimilatory sulfate reduction) [Abola 1999]
Cofactors in Sinorhizobium fredii: thioredoxin [Abola 1999]

Protein in Mycolicibacterium smegmatis: studied in [Williams 2002]
Natural substrates and products in Mycolicibacterium smegmatis: 5'-adenylyl sulfate + thioredoxin -> AMP + sulfite + thioredoxin disulfide (involved in assimilatory sulfate reduction) [Williams 2002]
Substrates and products in Mycolicibacterium smegmatis: 5'-adenylyl sulfate + thioredoxin -> AMP + sulfite + thioredoxin disulfide [Williams 2002]
Cloning in Mycolicibacterium smegmatis: expression in Escherichia coli [Williams 2002]

Protein in Burkholderia cepacia DBO1 / ATCC 29424: cysH (Q9RFS6) [Bick 2000]
Natural substrates and products in Burkholderia cepacia DBO1 / ATCC 29424: 5'-adenylyl sulfate + thioredoxin -> AMP + sulfite + thioredoxin disulfide (involved in assimilatory sulfate reduction) [Bick 2000]
Substrates and products in Burkholderia cepacia DBO1 / ATCC 29424: 5'-adenylyl sulfate + thioredoxin -> AMP + sulfite + thioredoxin disulfide [Bick 2000]

Protein in Rhizobium sp. NGR234: studied in [Abola 1999]
Natural substrates and products in Rhizobium sp. NGR234: 5'-adenylyl sulfate + thioredoxin -> AMP + sulfite + thioredoxin disulfide (no activity with 3'-phosphoadenosine-5'-phosphosulfate, i.e. PAPS) [Abola 1999]; 5'-adenylyl sulfate + thioredoxin -> AMP + sulfite + thioredoxin disulfide (involved in assimilatory sulfate reduction) [Abola 1999]

Protein in Allochromatium vinosum: cysH (Q9L9V0) (formerly Chromatium vinosum) [Neumann 2000]
Subunits in Allochromatium vinosum: x * 29142, deduced from nucleotide sequence [Neumann 2000]
Molecular weight in Allochromatium vinosum: 29142 Da (x * 29142, deduced from nucleotide sequence) [Neumann 2000]

Protein in Pisum sativum: studied in [Prior 1999]

Protein in Bacillus subtilis: studied in [Williams 2002]

References:
[Prior 1999] Prior, A.; Uhrig, J.F.; Heins, L.; Wiesmann, A.; Lillig, C.H.; Stoltze, C.; Soll, J.; Schwenn, J.D. Structural and kinetic properties of adenylyl sulfate reductase from Catharanthus roseus cell cultures (1999), Biochim. Biophys. Acta, 1430, 25-38.
[Bick 2000] Bick, J.A.; Dennis, J.J.; Zylstra, G.J.; Nowack, J.; Leustek, T. Identification of a new class of 5'-adenylylsulfate (APS) reductases from sulfate-assimilating bacteria (2000), J. Bacteriol., 182, 135-142.
[Abola 1999] Abola, A.P.; Willits, M.G.; Wang, R.C.; Long, S.R. Reduction of adenosine-5'-phosphosulfate instead of 3'-phosphoadenosine-5'-phosphosulfate in cysteine biosynthesis by Rhizobium meliloti and other members of the family Rhizobiaceae (1999), J. Bacteriol., 181, 5280-5287.
[Neumann 2000] Neumann, S.; Wynen, A.; Truper, H.G.; Dahl, C. Characterization of the cys gene locus from Allochromatium vinosum indicates an unusual sulfate assimilation pathway (2000), Mol. Biol. Rep., 27, 27-33.
[Williams 2002] Williams, S.J.; Senaratne, R.H.; Mougous, J.D.; Riley, L.W.; Bertozzi, C.R. 5'-Adenosinephosphosulfate lies at a metabolic branch point in mycobacteria (2002), J. Biol. Chem., 277, 32606-32615.
[Kim 2007] Kim, S.K.; Gomes, V.; Gao, Y.; Chandramouli, K.; Johnson, M.K.; Knaff, D.B.; Leustek, T. The two-domain structure of 5-adenylylsulfate (APS) reductase from Enteromorpha intestinalis is a requirement for efficient APS reductase activity (2007), Biochemistry, 46, 591-601.
[Kim 2005] Kim, S.; Rahman, A.; Mason, J.T.; Hirasawa, M.; Conover, R.C.; Johnson, M.K.; Miginiac-Maslow, M.; Keryer, E.; Knaff, D.B.; Leustek, T. The interaction of 5-adenylylsulfate reductase from Pseudomonas aeruginosa with its substrates (2005), Biochim. Biophys. Acta, 1710, 103-112.
[Lopez-Cortes 2005] Lopez-Cortes, A.; Bursakov, S.; Figueiredo, A.; Thapper, A.E.; Todorovic, S.; Moura, J.J.; Ollivier, B.; Moura, I.; Fauque, G. Purification and preliminary characterization of tetraheme cytochrome c3 and adenylylsulfate reductase from the peptidolytic sulfate-reducing bacterium Desulfovibrio aminophilus DSM 12254 (2005), Bioinorg. Chem. Appl., 3, 81-91.
[Gao 2007] Gao, H.; Leary, J.; Carroll, K.S.; Bertozzi, C.R.; Chen, H. Noncovalent Complexes of APS Reductase from M. tuberculosis: Delineating a Mechanistic Model Using ESI-FTICR MS (2007), J. Am. Soc. Mass Spectrom., 18, 167-178.
[Martin 2005] Martin, M.N.; Tarczynski, M.C.; Shen, B.; Leustek, T. The role of 5-adenylylsulfate reductase in controlling sulfate reduction in plants (2005), Photosynth. Res., 86, 309-323.
[Kopriva 2007] Kopriva, S.; Fritzemeier, K.; Wiedemann, G.; Reski, R. The putative moss 3'-phosphoadenosine-5'-phosphosulfate reductase is a novel form of adenosine-5-phosphosulfate reductase without an iron-sulfur cluster (2007), J. Biol. Chem., 282, 22930-22938.
[Wiedemann 2007] Wiedemann, G.; Koprivova, A.; Schneider, M.; Herschbach, C.; Reski, R.; Kopriva, S. The role of the novel adenosine 5-phosphosulfate reductase in regulation of sulfate assimilation of Physcomitrella patens (2007), Plant Mol. Biol., 65, 667-676.
[Chung 2009] Chung, J.S.; Noguera-Mazon, V.; Lancelin, J.M.; Kim, S.K.; Hirasawa, M.; Hologne, M.; Leustek, T.; Knaff, D.B. Interaction domain on thioredoxin for Pseudomonas aeruginosa 5'-adenylylsulfate reductase (2009), J. Biol. Chem., 284, 31181-31189.
[Hong 2009] Hong, J.A.; Bhave, D.P.; Carroll, K.S. Identification of critical ligand binding determinants in Mycobacterium tuberculosis adenosine-5'-phosphosulfate reductase (2009), J. Med. Chem., 52, 5485-5495.
[Paritala 2013] Paritala, H.; Carroll, K.S. A continuous spectrophotometric assay for adenosine 5-phosphosulfate reductase activity with sulfite-selective probes (2013), Anal. Biochem., 440, 32-39 .
[Stevenson 2013] Stevenson, C.E.; Hughes, R.K.; McManus, M.T.; Lawson, D.M.; Kopriva, S. The X-ray crystal structure of APR-B, an atypical adenosine 5-phosphosulfate reductase from Physcomitrella patens (2013), FEBS Lett., 587, 3626-3632 .
[Paritala 2015] Paritala, H.; Suzuki, Y.; Carroll, K. Design, synthesis and evaluation of Fe-s targeted adenosine 5'-phosphosulfate reductase inhibitors (2015), Nucleosides Nucleotides Nucleic Acids, 34, 199-220 .